Sucrose 6'-phosphate + H2O <=> beta-D-Fructose + alpha-D-Glucose 6-phosphate
KEGG reaction R06102

Equation
Sucrose 6'-phosphate + H2O <=> beta-D-Fructose + alpha-D-Glucose 6-phosphate

Compounds
H2O (C00001, H2O)
alpha-D-Glucose 6-phosphate (C00668, C6H13O9P)
beta-D-Fructose (C02336, C6H12O6)

Enzymes
beta-fructofuranosidase (EC 3.2.1.26)
